EC 1.13.12 (BRENDA)
KEGG pathways: Biosynthesis of secondary metabolites; Biosynthesis of type II polyketide products; Caffeine metabolism; Chloroalkane and chloroalkene degradation; Microbial metabolism in diverse environments; Tyrosine metabolism
MetaCyc pathways: 4,4'-disulfanediyldibutanoate degradation; K-252 biosynthesis; aclacinomycin biosynthesis; bixin biosynthesis; caffeine degradation I (main, plants); carotenoid cleavage; daunorubicin biosynthesis; emodin biosynthesis; flaviolin dimer and mompain biosynthesis; kauralexin biosynthesis; salicortin biosynthesis; sesamin biosynthesis; staurosporine biosynthesis